pyrene
Carassius auratus, Comparative Toxicogenomics Database, MeSH C030984

Pyrene affects the activity of protein:
- CAT (PMID 18280566)
